MNXR183134: reaction in the MetaNetX namespace

Reaction: (Glc)3(*)1 = 2 Amylose
Not balanced or not checked.
Compounds:
- (Glc)3(*)1 (MNXM174048; seedM:cpd21693)
- Amylose (MNXM727744; seedM:cpd11735), C6H10O5*2, charge 0, SMILES [*]O[C@H]1O[C@H](CO)[C@@H]([*])[C@H](O)[C@H]1O

The same reaction in each source database:
- ModelSEED rxn39670: 2 Amylose = (Glc)3(*)1
